Pathway figure: Subanesthetic isoflurane relieves zymosan-induced neutrophil inflammatory response by targeting NMDA glutamate receptor and Toll-like receptor 2 signaling
Paper: Subanesthetic isoflurane relieves zymosan-induced neutrophil inflammatory response by targeting NMDA glutamate receptor and Toll-like receptor 2 signaling. Jun-Tang Li, et al. Oncotarget. 2016 May 31;7(22):31772-31789. PMC5077975, F8

Caption: Zymosan induces ROS production through a TLR2/MyD88/c-Src/NADPH oxidase pathway, which in turn caused the activation of p38 MAPK and consequently the activation and nuclear translocation of NF-κB. NF-κB thus switches on iNOS expression, and increases NO production and ONOO− release from neutrophils, which eventually permeabilizes adjacent PMVECs. Subanesthetic isoflurane exerts a protective role for this pathological process by inhibiting c-Src activity, which is probably attributed to isoflurane targeting of the NMDA glutamate receptor and thereby suppression of the calcium signaling in neutrophils.
